[protein-PII]-L-tyrosine (cpd42247) in ModelSEED biochemistry

Formed in:
- H2O + [protein-PII]-uridylyl-L-tyrosine <=> H+ + UMP + [protein-PII]-L-tyrosine (rxn52655)
Consumed in:
- UTP + [protein-PII]-L-tyrosine <=> PPi + [protein-PII]-uridylyl-L-tyrosine (rxn48851)